Regulon: SPO0590 regulon
Organism: Roseobacter sp. MED193
Source: RegPrecise 3
Regulator type: Transcription factor
Regulation mode: repressor
Size: 11 genes in 2 operons
Method: comparative genomics reconstruction; positions are relative to the first gene's start codon
Biological process: Sugar utilization
Regulator family: LacI
Regulator locus tag: MED193_17089
Regulog: SPO0590 - Rhodobacterales

Regulated operons:
Operon dctP-dctQ-dctM-hisD1-gno-sdh-usp-comD-comE-ldh
  Sites: CAATGTAAGGGCTTGCATAA at -298 (score 6.1); CCATGTAAGCGCTTACATTG at -275 (score 6.7)
  dctP (MED193_17079): C4-dicarboxylate ABC transporter, periplasmic component
  dctQ (MED193_17074): C4-dicarboxylate ABC transporter, small permease component
  dctM (MED193_17069): C4-dicarboxylate ABC transporter, large permease component
  hisD1 (MED193_17064): putative histidinol dehydrogenase
  gno (MED193_17059): Gluconate 5-dehydrogenase (EC 1.1.1.69)
  sdh (MED193_17054): Sorbitol dehydrogenase (EC 1.1.1.14)
  usp (MED193_17049): Universal stress family protein
  comD (MED193_17044): Sulfopyruvate decarboxylase - alpha subunit (EC 4.1.1.79)
  comE (MED193_17039): Sulfopyruvate decarboxylase - beta subunit (EC 4.1.1.79)
  ldh (MED193_17034): L-lactate dehydrogenase (EC 1.1.2.3)
Operon SPO0590
  Sites: CAATGTAAGCGCTTACATGG at -136 (score 6.7); TTATGCAAGCCCTTACATTG at -113 (score 6.1)
  SPO0590 (MED193_17089): Transcriptional regulator, LacI family
